Pathway figure: Pathway Studio Analysis of Proteomic Content of TFMPs at 6 Months in the Infarcted Groups Compared With Control Group Profile(A) Heat shock proteins (HSPs) associated with post-ischemic conditioning detected in CRT+BB–treated animals only
Paper: Matrix Signaling Subsequent to a Myocardial Infarction. Derrick Akpalu, et al. JACC Basic Transl Sci. 2017 Oct;2(5):529-542. PMC6058924, F6
Automatic matches of the figure's words to Homo sapiens gene names (unchecked): ATP1A2, ATP1A1, HSPA6

Caption: Pathway Studio Analysis of Proteomic Content of TFMPs at 6 Months in the Infarcted Groups Compared With Control Group Profile(A) Heat shock proteins (HSPs) associated with post-ischemic conditioning detected in CRT+BB–treated animals only. Metoprolol administration enhanced levels of HSPA1A. (B) Factors related to cardiac function improvement were detected in treated animals 6 months after infarction, but no such observation made in the infarcted, untreated animals.
